Automatic matches of the figure's words to Homo sapiens gene names (unchecked): NGF, BDNF, VEGFA, MMP2

Caption: Neurotrophin actions on the endothelial cell. Under basal conditions, the neurotrophin receptor trkA and trkB (and, in some tissues, also trkC) are expressed by EC. Trk receptor engagement by mature NTs initiates two major signaling pathways, Erk MAPK and IP3K/Akt. Nerve growth factor (NGF) treatment of EC causes a rapid phosphorylation of trkA, determining a parallel activation of ERK1/2 and a subsequent increase in EC proliferation and migration. Activation of the PI3K/Akt signaling pathway promotes EC survival. Moreover, via the PI3K/Akt, NGF stimulates EC invasion and cord formation by augmenting MMP-2. NGF, via trkA, supports EC survival in vitro and in vivo, an action which is, at least in part, mediated by increased VEGF-A. BDNF, via trkB, also supports EC survival. Under basal conditions, the p75NTR is scarcely expressed by EC. Following p75NTR induction or transduction, the receptor triggers EC apoptosis and inhibits EC cell cycling through mechanisms that may be dependent or not from ligand (mature NT and pro-NGF) activation.
Paper: Cardiovascular Actions of Neurotrophins. ANDREA CAPORALI, et al. Physiol Rev. ;89(1):279-308. PMC2836529, F3
Pathway figure: Neurotrophin actions on the endothelial cell
